# phosphoenolpyruvate:UDP-N-acetyl-D-glucosamine 1-carboxyvinyl-transferase
KEGG reaction R00660

[Equation]
Phosphoenolpyruvate + UDP-N-acetyl-alpha-D-glucosamine <=> UDP-N-acetyl-3-(1-carboxyvinyl)-D-glucosamine + Orthophosphate

[Compounds]
  Orthophosphate (C00009, H3PO4)
  UDP-N-acetyl-alpha-D-glucosamine (C00043, C17H27N3O17P2)
  Phosphoenolpyruvate (C00074, C3H5O6P)
  UDP-N-acetyl-3-(1-carboxyvinyl)-D-glucosamine (C04631, C20H29N3O19P2)

[Substrate-product pairs]
  UDP-N-acetyl-alpha-D-glucosamine / UDP-N-acetyl-3-(1-carboxyvinyl)-D-glucosamine (RC00350)

[Pathways]
  Amino sugar and nucleotide sugar metabolism (map00520)
  Peptidoglycan biosynthesis (map00550)
  Metabolic pathways (map01100)
  Biosynthesis of nucleotide sugars (map01250)

[Modules]
  UDP-MurNAc biosynthesis, Fru-6P => UDP-MurNAc (M00995)

[Enzymes]
  UDP-N-acetylglucosamine 1-carboxyvinyltransferase (EC 2.5.1.7)

[Orthologs]
  UDP-N-acetylglucosamine 1-carboxyvinyltransferase (murA, K00790): E. coli murA

[Cross-references]
  RHEA: 18684
